MNXR151175: chlorophyllase

Reaction: phytol (MNXM2712) + a chlorophyllide (MNXM735408) = a chlorophyll (MNXM735400) + H2O (WATER)
Not balanced or not checked.
EC numbers: 3.1.1.14 (chlorophyllase)

The same reaction in each source database:
- MetaCyc CHLOROPHYLLASE-RXN: H2O + a chlorophyll => a chlorophyllide + phytol
